A mathematical model (Homo sapiens)

1159. NADPH + Desmosterol __> Cholesterol + NADP+ : NADPH [micro] + Desmosterol [micro] => Cholesterol [micro] + NADP+ [micro]
1160. NADPH + Desmosterol __> Cholesterol + NADP+ : NADPH [peroxy] + Desmosterol [peroxy] => Cholesterol [peroxy] + NADP+ [peroxy]
1161. Docosahexaenoic_acid@ext + atp@cyto __> Docosahexaenoic_acid@cyto + adp@cyto : Docosahexaenoic_acid [ext] + ATP [cyto] => Docosahexaenoic_acid [cyto] + ADP [cyto]
1162. ATP + Pyridoxal __> ADP + Pyridoxal_P : ATP [cyto] + Pyridoxal [cyto] => ADP [cyto] + Pyridoxal_P [cyto]
1163. TAG180_181_182@lyso __> TAG180_181_182@endo : TAG180_181_182 [lyso] => TAG180_181_182 [micro]
1164. TAG180_181_182@cyto __> TAG180_181_182@golgi : TAG180_181_182 [cyto] => TAG180_181_182 [micro]
1165. PC204_224 __> LPC204_00 + Docosatetraenoic_acid : PC204_224 [cyto] => LPC204_00 [cyto] + Docosatetraenoic_acid [cyto]
1166. PC204_224 __> LPC204_00 + Docosatetraenoic_acid : PC204_224 [lyso] => LPC204_00 [lyso] + Docosatetraenoic_acid [lyso]
1167. 8Z_11Z_14Z_17Z_eicosatetraenoyl_CoA + DG182_203 __> TAG182_203_204 + CoA : 8Z_11Z_14Z_17Z_eicosatetraenoyl_CoA [cyto] + DG182_203 [cyto] => TAG182_203_204 [cyto] + CoA [cyto]
1168. dAMP __> Deoxyadenosine : dAMP [cyto] => Deoxyadenosine [cyto]
1169. ATP + Sphinganine __> ADP + Sphinganine_1P : ATP [cyto] + Sphinganine [cyto] => ADP [cyto] + Sphinganine_1P [cyto]
1170. dCMP __> Deoxycytidine : dCMP [cyto] => Deoxycytidine [cyto]
1171. Sphinganine + Stearoyl_CoA __> Cerd180_180 + CoA : Sphinganine [cyto] + Stearoyl_CoA [cyto] => Cerd180_180 [cyto] + CoA [cyto]
1172. 8Z_11Z_14Z_17Z_eicosatetraenoyl_CoA + 1MG182_3P __> DG182_204_P + CoA : 8Z_11Z_14Z_17Z_eicosatetraenoyl_CoA [mito] + 1MG182_3P [mito] => DG182_204_P [mito] + CoA [mito]
1173. 8Z_11Z_14Z_17Z_eicosatetraenoyl_CoA + 1MG182_3P __> DG182_204_P + CoA : 8Z_11Z_14Z_17Z_eicosatetraenoyl_CoA [cyto] + 1MG182_3P [cyto] => DG182_204_P [cyto] + CoA [cyto]
1174. HMG_CoA __> Acetyl_CoA + Acetoacetate : HMG_CoA [mito] => Acetyl_CoA [mito] + Acetoacetate [mito]
1175. NAD+ + _R__3_Hydroxybutanoate <=> NADH + Acetoacetate : NAD+ [cyto] + _R__3_Hydroxybutanoate [cyto] <=> NADH [cyto] + Acetoacetate [cyto]
1176. NAD+ + _R__3_Hydroxybutanoate <=> NADH + Acetoacetate : NAD+ [mito] + _R__3_Hydroxybutanoate [mito] <=> NADH [mito] + Acetoacetate [mito]
1177. Palmitoyl_CoA __> CoA + Palmitate : Palmitoyl_CoA [mito] => CoA [mito] + Palmitate [mito]
1178. Palmitoyl_CoA __> CoA + Palmitate : Palmitoyl_CoA [cyto] => CoA [cyto] + Palmitate [cyto]
1179. Palmitoyl_CoA __> CoA + Palmitate : Palmitoyl_CoA [peroxy] => CoA [peroxy] + Palmitate [peroxy]
1180. Lauroyl_CoA + NADP+ __> _2E__Dodecenoyl_CoA + NADPH : Lauroyl_CoA [mito] + NADP+ [mito] => _2E__Dodecenoyl_CoA [mito] + NADPH [mito]
1181. ATP + UDP <=> ADP + UTP : ATP [mito] + UDP [mito] <=> ADP [mito] + UTP [mito]
1182. ATP + UDP <=> ADP + UTP : ATP [cyto] + UDP [cyto] <=> ADP [cyto] + UTP [cyto]
1183. Dimethylallyl_PP + Isopentenyl_PP __> Geranyl_PP : Dimethylallyl_PP [cyto] + Isopentenyl_PP [cyto] => Geranyl_PP [cyto]
1184. Dimethylallyl_PP + Isopentenyl_PP __> Geranyl_PP : Dimethylallyl_PP [peroxy] + Isopentenyl_PP [peroxy] => Geranyl_PP [peroxy]
1185. Pyridoxine@ext <=> Pyridoxine@cyto : Pyridoxine [ext] <=> Pyridoxine [cyto]
1186. Dihydrothymine __> 3_Ureidoisobutyrate : Dihydrothymine [cyto] => 3_Ureidoisobutyrate [cyto]
1187. ATP + Glycerol __> ADP + sn_Glycerol_3P : ATP [cyto] + Glycerol [cyto] => ADP [cyto] + sn_Glycerol_3P [cyto]
1188. ATP + Glycerol __> ADP + sn_Glycerol_3P : ATP [mito] + Glycerol [mito] => ADP [mito] + sn_Glycerol_3P [mito]
1189. Butyrate@ext + atp@cyto __> Butyrate@cyto + adp@cyto : Butyrate [ext] + ATP [cyto] => Butyrate [cyto] + ADP [cyto]
1190. H2O2 + 2 GSH __> GSSG : H2O2 [mito] + 2 GSH [mito] => GSSG [mito]
1191. H2O2 + 2 GSH __> GSSG : H2O2 [cyto] + 2 GSH [cyto] => GSSG [cyto]
1192. 2_Oxoadipate + CoA + NAD+ __> Glutaryl_CoA + NADH : 2_Oxoadipate [mito] + CoA [mito] + NAD+ [mito] => Glutaryl_CoA [mito] + NADH [mito]
1193. 8Z_11Z_14Z_17Z_eicosatetraenoyl_CoA + DG182_204 __> TAG182_204_204 + CoA : 8Z_11Z_14Z_17Z_eicosatetraenoyl_CoA [cyto] + DG182_204 [cyto] => TAG182_204_204 [cyto] + CoA [cyto]
1194. PC204_224 __> DG204_224_P + Choline : PC204_224 [cyto] => DG204_224_P [cyto] + Choline [cyto]
1195. SAICAR <=> Fumarate + AICAR : SAICAR [cyto] <=> Fumarate [cyto] + AICAR [cyto]
1196. 3_Hydroxyisobutyryl_CoA __> 3_Hydroxyisobutyrate + CoA : 3_Hydroxyisobutyryl_CoA [mito] => 3_Hydroxyisobutyrate [mito] + CoA [mito]
1197. Ethanolamine@ext <=> Ethanolamine@cyto : Ethanolamine [ext] <=> Ethanolamine [cyto]
1198. _2E__Hexadecenoyl_CoA + DG160_161 __> TAG160_161_161 + CoA : _2E__Hexadecenoyl_CoA [cyto] + DG160_161 [cyto] => TAG160_161_161 [cyto] + CoA [cyto]
1199. 2_Deoxy_D_ribose_5P <=> GAP + Acetaldehyde : 2_Deoxy_D_ribose_5P [cyto] <=> GAP [cyto] + Acetaldehyde [cyto]
1200. Folate + NADPH __> THF + NADP+ : Folate [cyto] + NADPH [cyto] => THF [cyto] + NADP+ [cyto]
1201. Aspartate __> beta_Alanine : Aspartate [cyto] => beta_Alanine [cyto]
1202. gamma_Linolenoyl_CoA + DG180_181 __> TAG180_181_183 + CoA : gamma_Linolenoyl_CoA [cyto] + DG180_181 [cyto] => TAG180_181_183 [cyto] + CoA [cyto]
1203. 2 ATP + NH3 <=> 2 ADP + Carbamoyl_P : 2 ATP [mito] + NH3 [mito] <=> 2 ADP [mito] + Carbamoyl_P [mito]
1204. 2 O2 + 2 1_Methylnicotinamide __> N1_Methyl_2_pyridone_5_carboxamide + 2 H2O2 + N1_Methyl_4_pyridone_5_carboxamide : 2 O2 [cyto] + 2 1_Methylnicotinamide [cyto] => N1_Methyl_2_pyridone_5_carboxamide [cyto] + 2 H2O2 [cyto] + N1_Methyl_4_pyridone_5_carboxamide [cyto]
1205. PEP + N_Acetylmannosamine_6P __> N_Acetylneuraminate_9P : PEP [cyto] + N_Acetylmannosamine_6P [cyto] => N_Acetylneuraminate_9P [cyto]
1206. 3_Hydroxyanthranilate + O2 __> 2_Amino_3_carboxymuconate semialdehyde : 3_Hydroxyanthranilate [cyto] + O2 [cyto] => 2_Amino_3_carboxymuconate semialdehyde [cyto]
1207. TAG180_181_225 __> _4,7,10,13,16__docosapentaenoic_acid + DG180_181 : TAG180_181_225 [cyto] => _4,7,10,13,16__docosapentaenoic_acid [cyto] + DG180_181 [cyto]
1208. Methionine@ext <=> Methionine@cyto : Methionine [ext] <=> Methionine [cyto]
1209. Methionine@cyto __> Methionine@mito : Methionine [cyto] => Methionine [mito]
1210. Alanine + AKG <=> Pyruvate + Glutamate : Alanine [mito] + AKG [mito] <=> Pyruvate [mito] + Glutamate [mito]
1211. Alanine + AKG <=> Pyruvate + Glutamate : Alanine [cyto] + AKG [cyto] <=> Pyruvate [cyto] + Glutamate [cyto]
1212. GalCerd181_160@cyto <=> GalCerd181_160@micro : GalCerd181_160 [cyto] <=> GalCerd181_160 [micro]
1213. GalCerd181_160@cyto <=> GalCerd181_160@lyso : GalCerd181_160 [cyto] <=> GalCerd181_160 [lyso]
1214. PG204_182 __> DG204_182 + sn_Glycerol_3P : PG204_182 [mito] => DG204_182 [mito] + sn_Glycerol_3P [mito]
1215. Triacylglycerol_pool __> TAG160_161_181 : Triacylglycerol_pool [lyso] => TAG160_161_181 [lyso]
1216. Acetyl_CoA + Acetoacetyl_CoA __> HMG_CoA + CoA : Acetyl_CoA [cyto] + Acetoacetyl_CoA [cyto] => HMG_CoA [cyto] + CoA [cyto]
1217. Acetyl_CoA + Acetoacetyl_CoA __> HMG_CoA + CoA : Acetyl_CoA [peroxy] + Acetoacetyl_CoA [peroxy] => HMG_CoA [peroxy] + CoA [peroxy]
1218. Acetyl_CoA + Acetoacetyl_CoA __> HMG_CoA + CoA : Acetyl_CoA [mito] + Acetoacetyl_CoA [mito] => HMG_CoA [mito] + CoA [mito]
1219. TAG180_181_203 __> Dihomo_gamma_linolenate + DG180_181 : TAG180_181_203 [cyto] => Dihomo_gamma_linolenate [cyto] + DG180_181 [cyto]
1220. Deoxyuridine <=> Uracil + 2_Deoxy_D_ribose_1P : Deoxyuridine [cyto] <=> Uracil [cyto] + 2_Deoxy_D_ribose_1P [cyto]
1221. Eicosadienoic_acid + ATP + CoA __> Arachidonoyl_CoA + AMP : Eicosadienoic_acid [mito] + ATP [mito] + CoA [mito] => Arachidonoyl_CoA [mito] + AMP [mito]
1222. Eicosadienoic_acid + ATP + CoA __> Arachidonoyl_CoA + AMP : Eicosadienoic_acid [peroxy] + ATP [peroxy] + CoA [peroxy] => Arachidonoyl_CoA [peroxy] + AMP [peroxy]
1223. Eicosadienoic_acid + ATP + CoA __> Arachidonoyl_CoA + AMP : Eicosadienoic_acid [cyto] + ATP [cyto] + CoA [cyto] => Arachidonoyl_CoA [cyto] + AMP [cyto]
1224. DPG __> 3PG : DPG [cyto] => 3PG [cyto]
1225. ATP + CoA + Linolenate __> Linolenoyl_CoA + AMP : ATP [cyto] + CoA [cyto] + Linolenate [cyto] => Linolenoyl_CoA [cyto] + AMP [cyto]
1226. ATP + Glutamate + Cysteine __> ADP + gamma_Glutamyl_cysteine : ATP [cyto] + Glutamate [cyto] + Cysteine [cyto] => ADP [cyto] + gamma_Glutamyl_cysteine [cyto]
1227. FAD@cyto <=> FAD@endo : FAD [cyto] <=> FAD [micro]
1228. FAD@ext <=> FAD@cyto : FAD [ext] <=> FAD [cyto]
1229. 2_Deoxy_D_ribose_1P <=> 2_Deoxy_D_ribose_5P : 2_Deoxy_D_ribose_1P [cyto] <=> 2_Deoxy_D_ribose_5P [cyto]
1230. Valine@ext <=> Valine@cyto : Valine [ext] <=> Valine [cyto]
1231. Valine@cyto <=> Valine@mito : Valine [cyto] <=> Valine [mito]
1232. PE160_161@cyto <=> PE160_161@micro : PE160_161 [cyto] <=> PE160_161 [micro]
1233. PE160_161@lyso <=> PE160_161@micro : PE160_161 [lyso] <=> PE160_161 [micro]
1234. cystine_L@ext + glu_L@cyto <=> cystine_L@cyto + glu_L@ext : Cystine [ext] + Glutamate [cyto] <=> Cystine [cyto] + Glutamate [ext]
1235. Eicosatetraenoic_acid + ATP + CoA __> 8Z_11Z_14Z_17Z_eicosatetraenoyl_CoA + AMP : Eicosatetraenoic_acid [cyto] + ATP [cyto] + CoA [cyto] => 8Z_11Z_14Z_17Z_eicosatetraenoyl_CoA [cyto] + AMP [cyto]
1236. Lignocerate@lyso __> Lignocerate@cyto : Lignocerate [lyso] => Lignocerate [cyto]
1237. Ribose@cyto <=> Ribose@ext : Ribose [cyto] <=> Ribose [ext]
1238. Thioredoxin + UTP __> dUTP + Oxidized thioredoxin : Thioredoxin [mito] + UTP [mito] => dUTP [mito] + Oxidized thioredoxin [mito]
1239. Thioredoxin + UTP __> dUTP + Oxidized thioredoxin : Thioredoxin [cyto] + UTP [cyto] => dUTP [cyto] + Oxidized thioredoxin [cyto]
1240. Hypoxanthine@cyto <=> Hypoxanthine@peroxy : Hypoxanthine [cyto] <=> Hypoxanthine [peroxy]
1241. Ribose_1P + Hypoxanthine <=> Inosine : Ribose_1P [cyto] + Hypoxanthine [cyto] <=> Inosine [cyto]
1242. PC180_181 + Cerd181_180 <=> DG180_181 + SM_d181_180 : PC180_181 [cyto] + Cerd181_180 [cyto] <=> DG180_181 [cyto] + SM_d181_180 [cyto]
1243. Arachidonate@ext + atp@cyto __> Arachidonate@cyto + adp@cyto : Arachidonate [ext] + ATP [cyto] => Arachidonate [cyto] + ADP [cyto]
1244. _2E__Dodecenoyl_ACP + NADPH __> Dodecanoyl_ACP + NADP+ : _2E__Dodecenoyl_ACP [cyto] + NADPH [cyto] => Dodecanoyl_ACP [cyto] + NADP+ [cyto]
1245. ATP + N_Formyl_GAR + Glutamine __> ADP + Glutamate + 5_Phosphoribosylformylglycinamidine : ATP [cyto] + N_Formyl_GAR [cyto] + Glutamine [cyto] => ADP [cyto] + Glutamate [cyto] + 5_Phosphoribosylformylglycinamidine [cyto]
1246. gamma_Linolenoyl_CoA@cyto __> gamma_Linolenoyl_CoA@mito : gamma_Linolenoyl_CoA [cyto] => gamma_Linolenoyl_CoA [mito]
1247. ATP + Glycerate __> ADP + 3PG : ATP [mito] + Glycerate [mito] => ADP [mito] + 3PG [mito]
1248. ATP + Glycerate __> ADP + 3PG : ATP [cyto] + Glycerate [cyto] => ADP [cyto] + 3PG [cyto]
1249. O2 + Aspartate __> OAA + H2O2 + NH3 : O2 [peroxy] + Aspartate [peroxy] => OAA [peroxy] + H2O2 [peroxy] + NH3 [peroxy]
1250. PC_pool __> PC182_202 : PC_pool [lyso] => PC182_202 [lyso]
1251. VLDL __> 7 ApoE + 10385 Triacylglycerol_pool + 2165 PC_pool + 1645 Cholesterol_ester_pool + PI_pool + 165 2_Lysolecithin_pool + 185 PE_pool + ApoB100 + 500 Cholesterol + 755 SM_pool : VLDL [lyso] => 7 ApoE [lyso] + 10385 Triacylglycerol_pool [lyso] + 2165 PC_pool [lyso] + 1645 Cholesterol_ester_pool [lyso] + PI_pool [lyso] + 165 2_Lysolecithin_pool [lyso] + 185 PE_pool [lyso] + ApoB100 [lyso] + 500 Cholesterol [lyso] + 755 SM_pool [lyso]
1252. TAG180_181_224 __> Docosatetraenoic_acid + DG180_181 : TAG180_181_224 [cyto] => Docosatetraenoic_acid [cyto] + DG180_181 [cyto]
1253. ATP + dAMP <=> ADP + dADP : ATP [cyto] + dAMP [cyto] <=> ADP [cyto] + dADP [cyto]
1254. Oxalate@cyto __> Oxalate@mito : Oxalate [cyto] => Oxalate [mito]
1255. Stearidonoyl_CoA@cyto __> Stearidonoyl_CoA@mito : Stearidonoyl_CoA [cyto] => Stearidonoyl_CoA [mito]
1256. Triacylglycerol_pool __> TAG160_161_225 : Triacylglycerol_pool [lyso] => TAG160_161_225 [lyso]
1257. PG182_181 __> DG182_181 + sn_Glycerol_3P : PG182_181 [mito] => DG182_181 [mito] + sn_Glycerol_3P [mito]
1258. Dihomo_gamma_linolenoyl_CoA + 1MG182_3P __> DG182_203_P + CoA : Dihomo_gamma_linolenoyl_CoA [mito] + 1MG182_3P [mito] => DG182_203_P [mito] + CoA [mito]
1259. Dihomo_gamma_linolenoyl_CoA + 1MG182_3P __> DG182_203_P + CoA : Dihomo_gamma_linolenoyl_CoA [cyto] + 1MG182_3P [cyto] => DG182_203_P [cyto] + CoA [cyto]
1260. Formamidopyrimidine nucleoside triphosphate <=> 2,5_Diaminopyrimidine nucleoside triphosphate + Formate : Formamidopyrimidine nucleoside triphosphate [cyto] <=> 2,5_Diaminopyrimidine nucleoside triphosphate [cyto] + Formate [cyto]
1261. Xanthosine_5P __> Xanthosine : Xanthosine_5P [cyto] => Xanthosine [cyto]
1262. Serine __> Cysteine : Serine [cyto] => Cysteine [cyto]
1263. Octanoate@ext + atp@cyto __> Octanoate@cyto + adp@cyto : Octanoate [ext] + ATP [cyto] => Octanoate [cyto] + ADP [cyto]
1264. Cerd180_180 + O2 + NADPH __> Cerd181_180 + NADP+ : Cerd180_180 [cyto] + O2 [cyto] + NADPH [cyto] => Cerd181_180 [cyto] + NADP+ [cyto]
1265. Eicosapentaenoic_acid + Cholesterol __> Cholesterol_ester_epa + CoA : Eicosapentaenoic_acid [cyto] + Cholesterol [cyto] => Cholesterol_ester_epa [cyto] + CoA [cyto]
1266. Isoleucine@ext <=> Isoleucine@cyto : Isoleucine [ext] <=> Isoleucine [cyto]
1267. Isoleucine@cyto __> Isoleucine@mito : Isoleucine [cyto] => Isoleucine [mito]
1268. Hexanoate@ext + atp@cyto __> Hexanoate@cyto + adp@cyto : Hexanoate [ext] + ATP [cyto] => Hexanoate [cyto] + ADP [cyto]
1269. 2_Lysolecithin_pool __> LPC182_00 : 2_Lysolecithin_pool [lyso] => LPC182_00 [lyso]
1270. SAM + Nicotinamide __> SAH + 1_Methylnicotinamide : SAM [cyto] + Nicotinamide [cyto] => SAH [cyto] + 1_Methylnicotinamide [cyto]
1271. Phosphocholine@cyto <=> Phosphocholine@lyso : Phosphocholine [cyto] <=> Phosphocholine [lyso]
1272. 10_Formyl_THF + AICAR <=> THF + FAICAR : 10_Formyl_THF [cyto] + AICAR [cyto] <=> THF [cyto] + FAICAR [cyto]
1273. ATP + dUDP <=> ADP + dUTP : ATP [cyto] + dUDP [cyto] <=> ADP [cyto] + dUTP [cyto]
1274. PE180_181 __> DG180_181_P + Ethanolamine : PE180_181 [cyto] => DG180_181_P [cyto] + Ethanolamine [cyto]
1275. UDP_galactose@cyto + UMP@golgi <=> UDP_galactose@golgi + UMP@cyto : UDP_galactose [cyto] + UMP [micro] <=> UDP_galactose [micro] + UMP [cyto]
1276. Linoleoyl_CoA + 1MG182_3P __> DG182_182_P + CoA : Linoleoyl_CoA [mito] + 1MG182_3P [mito] => DG182_182_P [mito] + CoA [mito]
1277. Linoleoyl_CoA + 1MG182_3P __> DG182_182_P + CoA : Linoleoyl_CoA [cyto] + 1MG182_3P [cyto] => DG182_182_P [cyto] + CoA [cyto]
1278. Triacylglycerol_pool __> TAG182_204_205 : Triacylglycerol_pool [lyso] => TAG182_204_205 [lyso]
1279. Pyridoxal@cyto <=> Pyridoxal@ext : Pyridoxal [cyto] <=> Pyridoxal [ext]
1280. Glucose@ext <=> Glucose@cyto : Glucose [ext] <=> Glucose [cyto]
1281. Glucose@cyto <=> Glucose@golgi : Glucose [cyto] <=> Glucose [micro]
1282. CoA + 8Z_11Z_14Z_17Z_eicosatetraenoyl_CoA + FAD + NAD+ __> Acetyl_CoA + FADH2 + NADH + Stearidonoyl_CoA : CoA [mito] + 8Z_11Z_14Z_17Z_eicosatetraenoyl_CoA [mito] + FAD [mito] + NAD+ [mito] => Acetyl_CoA [mito] + FADH2 [mito] + NADH [mito] + Stearidonoyl_CoA [mito]
1283. TAG160_161_183@cyto __> TAG160_161_183@golgi : TAG160_161_183 [cyto] => TAG160_161_183 [micro]
1284. TAG160_161_183@lyso __> TAG160_161_183@endo : TAG160_161_183 [lyso] => TAG160_161_183 [micro]
1285. Thiamin_PP@cyto <=> Thiamin_PP@mito : Thiamin_PP [cyto] <=> Thiamin_PP [mito]
1286. Thiamin_PP@peroxy <=> Thiamin_PP@cyto : Thiamin_PP [peroxy] <=> Thiamin_PP [cyto]
1287. TAG182_202_205@lyso __> TAG182_202_205@endo : TAG182_202_205 [lyso] => TAG182_202_205 [micro]
1288. TAG182_202_205@cyto __> TAG182_202_205@golgi : TAG182_202_205 [cyto] => TAG182_202_205 [micro]
1289. 5,6_Dihydrouracil __> 3_Ureidopropionate : 5,6_Dihydrouracil [cyto] => 3_Ureidopropionate [cyto]
1290. Docosapentaenoyl_CoA + sn_Glycerol_3P __> CoA + 1MG225_3P : Docosapentaenoyl_CoA [cyto] + sn_Glycerol_3P [cyto] => CoA [cyto] + 1MG225_3P [cyto]
1291. Docosapentaenoyl_CoA + sn_Glycerol_3P __> CoA + 1MG225_3P : Docosapentaenoyl_CoA [mito] + sn_Glycerol_3P [mito] => CoA [mito] + 1MG225_3P [mito]
1292. Palmitoyl_CoA + Cholesterol __> CoA + Cholesterol_ester_palm : Palmitoyl_CoA [cyto] + Cholesterol [cyto] => CoA [cyto] + Cholesterol_ester_palm [cyto]
1293. Glycine@cyto <=> Glycine@mito : Glycine [cyto] <=> Glycine [mito]
1294. Glycine@cyto <=> Glycine@peroxy : Glycine [cyto] <=> Glycine [peroxy]
1295. Glycine@ext __> Glycine@cyto : Glycine [ext] => Glycine [cyto]
1296. stearidonic acid@lyso __> stearidonic acid@cyto : stearidonic acid [lyso] => stearidonic acid [cyto]
1297. stearidonic acid@cyto <=> stearidonic acid@micro : stearidonic acid [cyto] <=> stearidonic acid [micro]
1298. 3_Oxodecanoyl_ACP + NADPH __> _R__3_Hydroxydecanoyl_ACP + NADP+ : 3_Oxodecanoyl_ACP [cyto] + NADPH [cyto] => _R__3_Hydroxydecanoyl_ACP [cyto] + NADP+ [cyto]
1299. Histidine __> Histamine : Histidine [cyto] => Histamine [cyto]
1300. 3_Phosphoserine + AKG <=> 3_Phosphonooxypyruvate + Glutamate : 3_Phosphoserine [cyto] + AKG [cyto] <=> 3_Phosphonooxypyruvate [cyto] + Glutamate [cyto]
1301. ATP + Choline __> ADP + Phosphocholine : ATP [cyto] + Choline [cyto] => ADP [cyto] + Phosphocholine [cyto]
1302. ATP + _R__Mevalonate __> ADP + _R__5_Phosphomevalonate : ATP [peroxy] + _R__Mevalonate [peroxy] => ADP [peroxy] + _R__5_Phosphomevalonate [peroxy]
1303. ATP + _R__Mevalonate __> ADP + _R__5_Phosphomevalonate : ATP [cyto] + _R__Mevalonate [cyto] => ADP [cyto] + _R__5_Phosphomevalonate [cyto]
1304. a_coa@cyto <=> a_coa@endo : Acetyl_CoA [cyto] <=> Acetyl_CoA [micro]
1305. Acetyl_CoA@cyto __> Acetyl_CoA@mito : Acetyl_CoA [cyto] => Acetyl_CoA [mito]
1306. PS204_224 __> PE204_224 : PS204_224 [mito] => PE204_224 [mito]
1307. PS204_224 __> PE204_224 : PS204_224 [lyso] => PE204_224 [lyso]
1308. PE160_161 + Serine __> PS160_161 + Ethanolamine : PE160_161 [cyto] + Serine [cyto] => PS160_161 [cyto] + Ethanolamine [cyto]
1309. 5 CoA + 3 FAD + Linoleoyl_CoA + 5 NAD+ __> 5 Acetyl_CoA + 3 FADH2 + 5 NADH + Octanoyl_CoA : 5 CoA [mito] + 3 FAD [mito] + Linoleoyl_CoA [mito] + 5 NAD+ [mito] => 5 Acetyl_CoA [mito] + 3 FADH2 [mito] + 5 NADH [mito] + Octanoyl_CoA [mito]
1310. ATP + Creatine <=> ADP + Phosphocreatine : ATP [cyto] + Creatine [cyto] <=> ADP [cyto] + Phosphocreatine [cyto]
1311. ATP + Creatine __> ADP + Phosphocreatine : ATP [mito] + Creatine [mito] => ADP [mito] + Phosphocreatine [mito]
1312. 4,4_Dimethyl_5alpha_cholesta_8,14,24_trien_3beta_ol + NADPH __> 14_Demethyllanosterol + NADP+ : 4,4_Dimethyl_5alpha_cholesta_8,14,24_trien_3beta_ol [micro] + NADPH [micro] => 14_Demethyllanosterol [micro] + NADP+ [micro]
1313. 4,4_Dimethyl_5alpha_cholesta_8,14,24_trien_3beta_ol + NADPH __> 14_Demethyllanosterol + NADP+ : 4,4_Dimethyl_5alpha_cholesta_8,14,24_trien_3beta_ol [peroxy] + NADPH [peroxy] => 14_Demethyllanosterol [peroxy] + NADP+ [peroxy]
1314. ATP + Phosphopantetheine __> Dephospho_CoA : ATP [cyto] + Phosphopantetheine [cyto] => Dephospho_CoA [cyto]
1315. SM_d181_160@lyso <=> SM_d181_160@micro : SM_d181_160 [lyso] <=> SM_d181_160 [micro]
1316. SM_d181_160@cyto <=> SM_d181_160@micro : SM_d181_160 [cyto] <=> SM_d181_160 [micro]
1317. Glucose_6P <=> Fructose_6P : Glucose_6P [cyto] <=> Fructose_6P [cyto]
1318. NH4+@cyto <=> NH4+@ext : NH4+ [cyto] <=> NH4+ [ext]
1319. PC160_161 + Serine __> PS160_161 + Choline : PC160_161 [cyto] + Serine [cyto] => PS160_161 [cyto] + Choline [cyto]
1320. Eicosapentaenoyl_CoA@cyto __> Eicosapentaenoyl_CoA@mito : Eicosapentaenoyl_CoA [cyto] => Eicosapentaenoyl_CoA [mito]
1321. Triacylglycerol_pool __> TAG160_161_180 : Triacylglycerol_pool [lyso] => TAG160_161_180 [lyso]
1322. dCDP __> dCMP : dCDP [cyto] => dCMP [cyto]
1323. Eicosapentaenoyl_CoA@cyto + ATP@cyto __> Eicosapentaenoyl_CoA@peroxy + ADP@cyto : Eicosapentaenoyl_CoA [cyto] + ATP [cyto] => Eicosapentaenoyl_CoA [peroxy] + ADP [cyto]
1324. 5_Formiminotetrahydrofolate __> 5,10_Methenyl_THF + NH3 : 5_Formiminotetrahydrofolate [cyto] => 5,10_Methenyl_THF [cyto] + NH3 [cyto]
1325. Stearoyl_CoA + O2 + 2 Ferrocytochrome b5 __> Oleoyl_CoA + 2 Ferricytochrome b5 : Stearoyl_CoA [cyto] + O2 [cyto] + 2 Ferrocytochrome b5 [cyto] => Oleoyl_CoA [cyto] + 2 Ferricytochrome b5 [cyto]
1326. CDP_diacylglycerol_pool __> CDP_DG160_161 : CDP_diacylglycerol_pool [lyso] => CDP_DG160_161 [lyso]
1327. Docosahexaenoyl_CoA + DG160_161 __> TAG160_161_226 + CoA : Docosahexaenoyl_CoA [cyto] + DG160_161 [cyto] => TAG160_161_226 [cyto] + CoA [cyto]
1328. Cholesterol_ester_palm __> Cholesterol + Palmitate : Cholesterol_ester_palm [lyso] => Cholesterol [lyso] + Palmitate [lyso]
1329. AKG + Phenylalanine <=> Phenylpyruvate + Glutamate : AKG [cyto] + Phenylalanine [cyto] <=> Phenylpyruvate [cyto] + Glutamate [cyto]
1330. AKG + Phenylalanine <=> Phenylpyruvate + Glutamate : AKG [mito] + Phenylalanine [mito] <=> Phenylpyruvate [mito] + Glutamate [mito]
1331. Dihomo_gamma_linolenoyl_CoA + DG180_181 __> TAG180_181_203 + CoA : Dihomo_gamma_linolenoyl_CoA [cyto] + DG180_181 [cyto] => TAG180_181_203 [cyto] + CoA [cyto]
1332. Glycogenin_G7 __> Glycogenin + 7 Glucose_1P : Glycogenin_G7 [cyto] => Glycogenin [cyto] + 7 Glucose_1P [cyto]
1333. Triacylglycerol_pool __> TAG182_202_204 : Triacylglycerol_pool [lyso] => TAG182_202_204 [lyso]
1334. Cholesterol + O2 + NADPH __> 7alpha_Hydroxycholesterol + NADP+ : Cholesterol [micro] + O2 [micro] + NADPH [micro] => 7alpha_Hydroxycholesterol [micro] + NADP+ [micro]
1335. DG204_224 + CDP_ethanolamine __> PE204_224 + CMP : DG204_224 [cyto] + CDP_ethanolamine [cyto] => PE204_224 [cyto] + CMP [cyto]
1336. ATP + Citrulline + Aspartate __> AMP + Argininosuccinate : ATP [mito] + Citrulline [mito] + Aspartate [mito] => AMP [mito] + Argininosuccinate [mito]
1337. ATP + Citrulline + Aspartate __> AMP + Argininosuccinate : ATP [cyto] + Citrulline [cyto] + Aspartate [cyto] => AMP [cyto] + Argininosuccinate [cyto]
1338. TAG160_161_180 __> Stearate + DG160_161 : TAG160_161_180 [cyto] => Stearate [cyto] + DG160_161 [cyto]
1339. Arachidonate@lyso __> Arachidonate@cyto : Arachidonate [lyso] => Arachidonate [cyto]
1340. Arachidonate@cyto <=> Arachidonate@micro : Arachidonate [cyto] <=> Arachidonate [micro]
1341. Presqualene_PP + NADPH __> Squalene + NADP+ : Presqualene_PP [micro] + NADPH [micro] => Squalene [micro] + NADP+ [micro]
1342. Presqualene_PP + NADPH __> Squalene + NADP+ : Presqualene_PP [peroxy] + NADPH [peroxy] => Squalene [peroxy] + NADP+ [peroxy]
1343. Linoleoyl_CoA + 1MG203_3P __> DG203_182_P + CoA : Linoleoyl_CoA [mito] + 1MG203_3P [mito] => DG203_182_P [mito] + CoA [mito]
1344. Linoleoyl_CoA + 1MG203_3P __> DG203_182_P + CoA : Linoleoyl_CoA [cyto] + 1MG203_3P [cyto] => DG203_182_P [cyto] + CoA [cyto]
1345. Succinate semialdehyde + NAD+ __> Succinate + NADH : Succinate semialdehyde [mito] + NAD+ [mito] => Succinate [mito] + NADH [mito]
1346. TAG180_181_181 __> Oleate + DG180_181 : TAG180_181_181 [cyto] => Oleate [cyto] + DG180_181 [cyto]
1347. TAG180_181_183 __> gamma_Linolenate + DG180_181 : TAG180_181_183 [cyto] => gamma_Linolenate [cyto] + DG180_181 [cyto]
1348. PE204_224 + Serine __> PS204_224 + Ethanolamine : PE204_224 [cyto] + Serine [cyto] => PS204_224 [cyto] + Ethanolamine [cyto]
1349. L_Cystathionine __> Cysteine + NH3 + 2_Oxobutyrate : L_Cystathionine [cyto] => Cysteine [cyto] + NH3 [cyto] + 2_Oxobutyrate [cyto]
1350. Glutaryl_CoA + Dihydrolipoamide <=> CoA + S_Glutaryldihydrolipoamide : Glutaryl_CoA [mito] + Dihydrolipoamide [mito] <=> CoA [mito] + S_Glutaryldihydrolipoamide [mito]
1351. CDP_DG182_203 + Inositol __> PI182_203 + CMP : CDP_DG182_203 [cyto] + Inositol [cyto] => PI182_203 [cyto] + CMP [cyto]
1352. Triacylglycerol_pool __> TAG180_181_202 : Triacylglycerol_pool [lyso] => TAG180_181_202 [lyso]
1353. LPC160_00@lyso __> LPC160_00@endo : LPC160_00 [lyso] => LPC160_00 [micro]
1354. LPC160_00@cyto __> LPC160_00@golgi : LPC160_00 [cyto] => LPC160_00 [micro]
1355. Deoxythymidine + ATP __> dTMP + ADP : Deoxythymidine [cyto] + ATP [cyto] => dTMP [cyto] + ADP [cyto]
1356. CDP_diacylglycerol_pool __> CDP_DG182_204 : CDP_diacylglycerol_pool [lyso] => CDP_DG182_204 [lyso]
1357. Fumarate + Acetoacetate <=> Fumarylacetoacetate : Fumarate [cyto] + Acetoacetate [cyto] <=> Fumarylacetoacetate [cyto]
1358. Eicosatetraenoic_acid@cyto <=> Eicosatetraenoic_acid@micro : Eicosatetraenoic_acid [cyto] <=> Eicosatetraenoic_acid [micro]
1359. TAG180_181_202 __> Eicosadienoic_acid + DG180_181 : TAG180_181_202 [cyto] => Eicosadienoic_acid [cyto] + DG180_181 [cyto]
1360. 3_Hydroxypropionyl_CoA __> Hydracrylate + CoA : 3_Hydroxypropionyl_CoA [mito] => Hydracrylate [mito] + CoA [mito]
1361. Deoxycytidine@ext __> Deoxycytidine@cyto : Deoxycytidine [ext] => Deoxycytidine [cyto]
1362. Cys_Gly <=> Cysteine + Glycine : Cys_Gly [cyto] <=> Cysteine [cyto] + Glycine [cyto]
1363. Sphingosine@lyso <=> Sphingosine@cyto : Sphingosine [lyso] <=> Sphingosine [cyto]
1364. dIDP@cyto + adp@mito <=> dIDP@mito + adp@cyto : dIDP [cyto] + ADP [mito] <=> dIDP [mito] + ADP [cyto]
1365. GDP + Mannose_1P __> GDP_mannose : GDP [cyto] + Mannose_1P [cyto] => GDP_mannose [cyto]
1366. Triacylglycerol_pool __> TAG182_204_204 : Triacylglycerol_pool [lyso] => TAG182_204_204 [lyso]
1367. NADPH + 6_Lactoyl_5,6,7,8_tetrahydropterin __> Tetrahydrobiopterin + NADP+ : NADPH [cyto] + 6_Lactoyl_5,6,7,8_tetrahydropterin [cyto] => Tetrahydrobiopterin [cyto] + NADP+ [cyto]
1368. Sphingosine_1P __> Sphingosine : Sphingosine_1P [cyto] => Sphingosine [cyto]
1369. NADH + 4_Trimethylammoniobutanal __> 4_Trimethylammoniobutanoate + NAD+ : NADH [mito] + 4_Trimethylammoniobutanal [mito] => 4_Trimethylammoniobutanoate [mito] + NAD+ [mito]
1370. GalCerd181_180 __> Galactose + Cerd181_180 : GalCerd181_180 [lyso] => Galactose [lyso] + Cerd181_180 [lyso]
1371. TAG182_203_225 __> _4,7,10,13,16__docosapentaenoic_acid + DG182_203 : TAG182_203_225 [cyto] => _4,7,10,13,16__docosapentaenoic_acid [cyto] + DG182_203 [cyto]
1372. myristic_acid@lyso __> myristic_acid@cyto : myristic_acid [lyso] => myristic_acid [cyto]
1373. Docosatetraenoyl_CoA + DG182_204 __> TAG182_204_224 + CoA : Docosatetraenoyl_CoA [cyto] + DG182_204 [cyto] => TAG182_204_224 [cyto] + CoA [cyto]
1374. Propanoate@ext + atp@cyto __> Propanoate@cyto + adp@cyto : Propanoate [ext] + ATP [cyto] => Propanoate [cyto] + ADP [cyto]
1375. Formaldehyde@cyto __> Formaldehyde@ext : Formaldehyde [cyto] => Formaldehyde [ext]
1376. Formaldehyde@mito __> Formaldehyde@cyto : Formaldehyde [mito] => Formaldehyde [cyto]
1377. ATP + Glutamine + Aspartate __> AMP + Glutamate + Asparagine : ATP [cyto] + Glutamine [cyto] + Aspartate [cyto] => AMP [cyto] + Glutamate [cyto] + Asparagine [cyto]
1378. N__omega__Hydroxyarginine + O2 __> Citrulline : N__omega__Hydroxyarginine [cyto] + O2 [cyto] => Citrulline [cyto]
1379. Dihomo_gamma_linolenoyl_ACP __> Stearate + Dihomo_gamma_linolenate : Dihomo_gamma_linolenoyl_ACP [cyto] => Stearate [cyto] + Dihomo_gamma_linolenate [cyto]
1380. PC160_161 __> LPC160_00 + Palmitolate : PC160_161 [cyto] => LPC160_00 [cyto] + Palmitolate [cyto]
1381. PC160_161 __> LPC160_00 + Palmitolate : PC160_161 [lyso] => LPC160_00 [lyso] + Palmitolate [lyso]
1382. Linolenate + O2 + 2 Ferrocytochrome b5 __> stearidonic acid + 2 Ferricytochrome b5 : Linolenate [cyto] + O2 [cyto] + 2 Ferrocytochrome b5 [cyto] => stearidonic acid [cyto] + 2 Ferricytochrome b5 [cyto]
1383. PI160_161@lyso __> PI160_161@micro : PI160_161 [lyso] => PI160_161 [micro]
1384. PI160_161@cyto __> PI160_161@lyso : PI160_161 [cyto] => PI160_161 [lyso]
1385. PI160_161@cyto __> PI160_161@micro : PI160_161 [cyto] => PI160_161 [micro]
1386. PI160_161@micro __> PI160_161@mito : PI160_161 [micro] => PI160_161 [mito]
1387. PGP182_182 __> PG182_182 : PGP182_182 [mito] => PG182_182 [mito]
1388. TAG180_181_205@cyto __> TAG180_181_205@golgi : TAG180_181_205 [cyto] => TAG180_181_205 [micro]
1389. TAG180_181_205@lyso __> TAG180_181_205@endo : TAG180_181_205 [lyso] => TAG180_181_205 [micro]
1390. PE203_204 __> DG203_204_P + Ethanolamine : PE203_204 [cyto] => DG203_204_P [cyto] + Ethanolamine [cyto]

This is Karlstaedt2012 - CardioNet, A Human Metabolic Network (BioModels MODEL1212040000).

Organism: Homo sapiens
Publication: PMID 22929619

Karlstaedt2012 - CardioNet, A Human Metabolic Network
CardioNet is a functionally validated metabolic network of the human cardiomyocyte that enables theorectical studies of cellular metabolic processes.
This model is described in the article:
CardioNet: A human metabolic network suited for the study of cardiomyocyte metabolism.
Karlstaedt A, Fliegner D, Kararigas G, Ruderisch HS, Regitz-Zagrosek V, Holzhütter HG.
BMC Syst Biol. 2012 Aug 29;6(1):114.
Abstract:
BACKGROUND: Availability of oxygen and nutrients in the coronary circulation is a crucial determinant of cardiac performance. Nutrient composition of coronary blood may significantly vary in specific physiological and pathological conditions, for example, administration of special diets, long-term starvation, physical exercise or diabetes. Quantitative analysis of cardiac metabolism from a systems biology perspective may help to a better understanding of the relationship between nutrient supply and efficiency of metabolic processes required for an adequate cardiac output. RESULTS:
Here we present CardioNet, the first large-scale reconstruction of the metabolic network of the human cardiomyocyte comprising 1793 metabolic reactions, including 560 transport processes in six compartments. We use flux-balance analysis to demonstrate the capability of the network to accomplish a set of 368 metabolic functions required for maintaining the structural and functional integrity of the cell. Taking the maintenance of ATP, biosynthesis of ceramide, cardiolipin and further important phospholipids as examples, we analyse how a changed supply of glucose, lactate, fatty acids and ketone bodies may influence the efficiency of these essential processes. CONCLUSIONS:
CardioNet is a functionally validated metabolic network of the human cardiomyocyte that enables theorectical studies of cellular metabolic processes crucial for the accomplishment of an adequate cardiac output. (part 8 of 10)